Isopentenyl diphosphate biosynthesis via DXP pathway in Bacillus cereus (strain 03BB102)

Class: Isoprenoid biosynthesis

Sub-pathway: isopentenyl diphosphate from 1-deoxy-D-xylulose 5-phosphate
Step 1 of 6: 1-deoxy-D-xylulose 5-phosphate reductoisomerase, gene dxr (BCA_3920), UniProt C1EP45, EC 1.1.1.267
  1-deoxy-D-xylulose 5-phosphate + NADPH + H(+) => 2-C-methyl-D-erythritol 4-phosphate + NADP(+) [RHEA:13717]
  Cofactors: Mg(2+), Mn(2+)
  Function: Catalyzes the NADPH-dependent rearrangement and reduction of 1-deoxy-D-xylulose-5-phosphate (DXP) to 2-C-methyl-D-erythritol 4-phosphate (MEP).
  Evidence for the pathway: by sequence model
Step 3 of 6: 4-diphosphocytidyl-2-C-methyl-D-erythritol kinase, gene ispE (BCA_0054), UniProt C1ESX4, EC 2.7.1.148
  4-CDP-2-C-methyl-D-erythritol + ATP = 4-CDP-2-C-methyl-D-erythritol 2-phosphate + ADP + H(+) [RHEA:18437]
  Evidence for the pathway: by sequence model
Step 4 of 6: 2-C-methyl-D-erythritol 2,4-cyclodiphosphate synthase, gene ispF (BCA_0115), UniProt C1ET16, EC 4.6.1.12
  4-CDP-2-C-methyl-D-erythritol 2-phosphate = 2-C-methyl-D-erythritol 2,4-cyclic diphosphate + CMP [RHEA:23864]
  Cofactors: a divalent metal cation
  Function: Involved in the biosynthesis of isopentenyl diphosphate (IPP) and dimethylallyl diphosphate (DMAPP), two major building blocks of isoprenoid compounds. Catalyzes the conversion of 4-diphosphocytidyl-2-C-methyl-D-erythritol 2-phosphate (CDP-ME2P) to 2-C-methyl-D-erythritol 2,4-cyclodiphosphate (ME-CPP) with a corresponding release of cytidine 5-monophosphate (CMP).
  Evidence for the pathway: by sequence model
Step 5 of 6: 4-hydroxy-3-methylbut-2-en-1-yl diphosphate synthase (flavodoxin), gene ispG (BCA_4390), UniProt C1ES01, EC 1.17.7.3
  (2E)-4-hydroxy-3-methylbut-2-enyl diphosphate + oxidized [flavodoxin] + H2O + 2 H(+) = 2-C-methyl-D-erythritol 2,4-cyclic diphosphate + reduced [flavodoxin] [RHEA:43604]
  Cofactors: [4Fe-4S] cluster
  Function: Converts 2C-methyl-D-erythritol 2,4-cyclodiphosphate (ME-2,4cPP) into 1-hydroxy-2-methyl-2-(E)-butenyl 4-diphosphate.
  Evidence for the pathway: by sequence model
Step 6 of 6: 4-hydroxy-3-methylbut-2-enyl diphosphate reductase, gene ispH (BCA_4399), UniProt C1ESI2, EC 1.17.7.4
  isopentenyl diphosphate + 2 oxidized [2Fe-2S]-[ferredoxin] + H2O = (2E)-4-hydroxy-3-methylbut-2-enyl diphosphate + 2 reduced [2Fe-2S]-[ferredoxin] + 2 H(+) [RHEA:24488]
  dimethylallyl diphosphate + 2 oxidized [2Fe-2S]-[ferredoxin] + H2O = (2E)-4-hydroxy-3-methylbut-2-enyl diphosphate + 2 reduced [2Fe-2S]-[ferredoxin] + 2 H(+) [RHEA:24825]
  Cofactors: [4Fe-4S] cluster
  Function: Catalyzes the conversion of 1-hydroxy-2-methyl-2-(E)-butenyl 4-diphosphate (HMBPP) into a mixture of isopentenyl diphosphate (IPP) and dimethylallyl diphosphate (DMAPP). Acts in the terminal step of the DOXP/MEP pathway for isoprenoid precursor biosynthesis.
  Evidence for the pathway: by sequence model
